enviPath rule 1-Nitro-2-unsubstituted aromatic > vic-Dihydroxyaromatic: [H][c:5]1[c:9][c:12][c:11][c:10][c:4]1-[#7+](-[#8-])=O>>[#8]-[c:4]1[c:10][c:11][c:12][c:9][c:5]1-[#8]

[H][c:5]1[c:9][c:12][c:11][c:10][c:4]1-[#7+](-[#8-])=O
[#8]-[c:4]1[c:10][c:11][c:12][c:9][c:5]1-[#8]